Targeting the mevalonate pathway using statins and its feedback loop using dipyridamole induces tumor cell apoptosis
Targeting tumor cell metabolism via the mevalonate pathway: Two hits are better than one . Aleksandra Pandyra, et al. Mol Cell Oncol. 2014 Oct-Dec;1(4):e969133. PMC4905210, Figure 1

Targeting the mevalonate pathway using statins and its feedback loop using dipyridamole induces tumor cell apoptosis. (A) The mevalonate (MVA) pathway produces many critical cellular end products that are essential for cell proliferation and survival, including cholesterol, production of which is regulated by HMGCR, the rate limiting enzyme of the MVA pathway. The presence of cholesterol ensures that the transcription factor SREBP2 is maintained in the cytoplasm anchored to the endoplasmic reticulum. (B) Upon statin-mediated HMGCR inhibition (1), depletion of cholesterol and other sterol intermediates causes translocation of SREBP2 into the nucleus (2), and the ensuing transcription of sterol-responsive genes including HMGCR, HMGCS1, and LDLR, thereby blunting the anticancer efficacy of statins in tumor cells (3). When co-administered with statins, dipyridamole inhibits the feedback loop by preventing SREBP2 cleavage and thereby augmenting statin-induced apoptosis. MVA, mevalonate; HMGCR, 3-hydroxy-3-methylglutaryl coenzyme A reductase; HMGCS1, HMG-CoA synthase 1; SREBP2, sterol regulatory element binding transcription factor 2; FPP, farnesyl pyrophosphate; GGPP, geranaylgeranyl pyrophosphate; LDLr, low-density lipoprotein receptor.

Text mining of the figure suggests these Homo sapiens genes: HMGCS1, HMGCR, LDLR
